Long road to TRAIL therapy: a TRAILshort detour
The long road to TRAIL therapy: a TRAILshort detour. Aswath P. Chandrasekar, et al. Oncotarget. 2021 Mar 30;12(7):589-591. PMC8021024, F1

(A) TRAIL and TRAILshort may both bind to the TRAIL receptors DR4 and DR5; however TRAILshort does not influence apoptosis. (B) Full length TRAIL has been demonstrated to influence a myriad of cell signaling cascades such as (clockwise from top): Caspase dependent apoptosis, activating the p38/MAPK pathway, suppressing TCR signaling and T-Cell proliferation, induction of NFκB activity, Activation of the PI3K/AKT pathway, and inducing MEKK dependent JNK phosphorylation, however the downstream effects of TRAILshort largely remain a mystery [].
